Regulator: HAP1
Species: Saccharomyces cerevisiae S288C
Database: Saccharomyces Genome Database
Regulator gene: YLR256W, Hap1p

Targets (75):
- SNR69 (snR69), ncRNA: chromatin immunoprecipitation-chip
- YNCE0014W (tQ(UUG)E1), tRNA-Gln: chromatin immunoprecipitation-chip
- SUP5 (tY(GUA)M1), tRNA-Tyr: chromatin immunoprecipitation-chip
- YBL044W, uncharacterized protein: chromatin immunoprecipitation-chip
- COR1 (YBL045C), ubiquinol--cytochrome-c reductase subunit COR1: chromatin immunoprecipitation-chip
- RTN1 (YDR233C), Rtn1p: chromatin immunoprecipitation-chip
- LYS4 (YDR234W), homoaconitate hydratase LYS4: chromatin immunoprecipitation-chip
- UTR4 (YEL038W), putative acireductone synthase UTR4: chromatin immunoprecipitation-chip
- CYC7 (YEL039C), cytochrome c isoform 2: chromatin immunoprecipitation-chip
- ERG28 (YER044C), Erg28p: chromatin immunoprecipitation-chip
- CAJ1 (YER048C), Caj1p: chromatin immunoprecipitation-chip
- COX15 (YER141W), Cox15p: chromatin immunoprecipitation-chip
- QCR6 (YFR033C), ubiquinol--cytochrome-c reductase subunit 6: chromatin immunoprecipitation-chip
- ERG26 (YGL001C), sterol-4-alpha-carboxylate 3-dehydrogenase (decarboxylating): chromatin immunoprecipitation-chip
- OLE1 (YGL055W), stearoyl-CoA 9-desaturase: chromatin immunoprecipitation-chip
- SDS23 (YGL056C), Sds23p: chromatin immunoprecipitation-chip
- COX4 (YGL187C), cytochrome c oxidase subunit IV: chromatin immunoprecipitation-chip
- COX13 (YGL191W), cytochrome c oxidase subunit VIa: chromatin immunoprecipitation-chip
- SCM4 (YGR049W), Scm4p: chromatin immunoprecipitation-chip
- ERG25 (YGR060W), methylsterol monooxygenase: chromatin immunoprecipitation-chip
- CLD1 (YGR110W), carboxylic ester hydrolase: chromatin immunoprecipitation-chip
- ERG11 (YHR007C), sterol 14-demethylase: chromatin immunoprecipitation-chip
- YHR007C-A, uncharacterized protein: chromatin immunoprecipitation-chip
- YHR050W-A, uncharacterized protein: chromatin immunoprecipitation-chip
- COX6 (YHR051W), cytochrome c oxidase subunit VI: chromatin immunoprecipitation-chip
- ERG9 (YHR190W), bifunctional farnesyl-diphosphate farnesyltransferase/squalene synthase: chromatin immunoprecipitation-chip
- UBX6 (YJL048C), Ubx6p: chromatin immunoprecipitation-chip
- ANB1 (YJR047C), translation elongation factor eIF-5A: chromatin immunoprecipitation-chip
- CYC1 (YJR048W), cytochrome c isoform 1: chromatin immunoprecipitation-chip
- SOD1 (YJR104C), superoxide dismutase SOD1: chromatin immunoprecipitation-chip
- ADO1 (YJR105W), adenosine kinase: chromatin immunoprecipitation-chip
- RAM2 (YKL019W), bifunctional protein farnesyltransferase/protein geranylgeranyltransferase: chromatin immunoprecipitation-chip
- SPT23 (YKL020C), Spt23p: chromatin immunoprecipitation-chip
- RGT1 (YKL038W), Rgt1p: chromatin immunoprecipitation-chip
- SFK1 (YKL051W), Sfk1p: chromatin immunoprecipitation-chip
- ASK1 (YKL052C), Ask1p: chromatin immunoprecipitation-chip
- YKL096C-B, uncharacterized protein: chromatin immunoprecipitation-chip
- CWP2 (YKL096W-A), Cwp2p: chromatin immunoprecipitation-chip
- FAS1 (YKL182W), tetrafunctional fatty acid synthase subunit FAS1: chromatin immunoprecipitation-chip
- PLN1 (YKR046C), Pln1p: chromatin immunoprecipitation-chip
- CCW12 (YLR110C), Ccw12p: chromatin immunoprecipitation-chip
- HOG1 (YLR113W), mitogen-activated protein kinase HOG1: chromatin immunoprecipitation-chip
- ACS2 (YLR153C), acetate--CoA ligase ACS2: chromatin immunoprecipitation-chip
- HMX1 (YLR205C), Hmx1p: chromatin immunoprecipitation-chip
- ENT2 (YLR206W), epsin: chromatin immunoprecipitation-chip
- COX8 (YLR395C), cytochrome c oxidase subunit VIII: chromatin immunoprecipitation-chip
- TSA1 (YML028W), thioredoxin peroxidase TSA1: chromatin immunoprecipitation-chip
- CYB2 (YML054C), L-lactate dehydrogenase (cytochrome): chromatin immunoprecipitation-chip
- YML054C-A, uncharacterized protein: chromatin immunoprecipitation-chip
- HMG1 (YML075C), hydroxymethylglutaryl-CoA reductase (NADPH) HMG1: chromatin immunoprecipitation-chip
- ERG5 (YMR015C), C-22 sterol desaturase: chromatin immunoprecipitation-chip
- AAC1 (YMR056C), ADP/ATP carrier protein AAC1: chromatin immunoprecipitation-chip
- FET3 (YMR058W), ferroxidase FET3: chromatin immunoprecipitation-chip
- NDE1 (YMR145C), NADH-ubiquinone reductase (H(+)-translocating) NDE1: chromatin immunoprecipitation-chip
- RAD14 (YMR201C), DNA repair protein RAD14: chromatin immunoprecipitation-chip
- ERG2 (YMR202W), C-8 sterol isomerase ERG2: chromatin immunoprecipitation-chip
- ERG8 (YMR220W), phosphomevalonate kinase: chromatin immunoprecipitation-chip
- COX7 (YMR256C), cytochrome c oxidase subunit VII: chromatin immunoprecipitation-chip
- CYB5 (YNL111C), Cyb5p: chromatin immunoprecipitation-chip
- PDR16 (YNL231C), phosphatidylinositol transporter: chromatin immunoprecipitation-chip
- FRE4 (YNR060W), ferric-chelate reductase: chromatin immunoprecipitation-chip
- MDM38 (YOL027C), ribosome-binding protein MDM38: chromatin immunoprecipitation-chip
- SKM1 (YOL113W), putative serine/threonine protein kinase SKM1: chromatin immunoprecipitation-chip
- PTH4 (YOL114C), Pth4p: chromatin immunoprecipitation-chip
- YNG1 (YOR064C), Yng1p: chromatin immunoprecipitation-chip
- CYT1 (YOR065W), ubiquinol--cytochrome-c reductase catalytic subunit CYT1: chromatin immunoprecipitation-chip
- COT1 (YOR316C), metal cation transporter COT1: chromatin immunoprecipitation-chip
- YOR316C-A, uncharacterized protein: chromatin immunoprecipitation-chip
- FAA1 (YOR317W), long-chain fatty acid-CoA ligase FAA1: chromatin immunoprecipitation-chip
- PUT4 (YOR348C), proline permease PUT4: chromatin immunoprecipitation-chip
- CIN1 (YOR349W), Cin1p: chromatin immunoprecipitation-chip
- CIR2 (YOR356W), electron-transferring-flavoprotein dehydrogenase: chromatin immunoprecipitation-chip
- ERG10 (YPL028W), acetyl-CoA C-acetyltransferase: chromatin immunoprecipitation-chip
- SAR1 (YPL218W), Arf family GTPase SAR1: chromatin immunoprecipitation-chip
- SUE1 (YPR151C), Sue1p: chromatin immunoprecipitation-chip
